(4aS,4bR,7S,8aR,10aS)-7-ethenyl-4b,7,10a-trimethyl-1-methylidene-decahydrophenanthrene (cpd34412) in ModelSEED biochemistry

formula C20H32, charge 0, mass 272.473; SMILES C=C[C@@]1(C)CC[C@]2(C)[C@H](CC[C@]3(C)C(=C)CCC[C@@H]23)C1; InChIKey GHYZJFFJSPZRIU-OUUBHVDSSA-N

Synonyms: (4aS,4bR,7S,8aR,10aS)-4b,7,10a-trimethyl-1-methylene-7-vinyltetradecahydrophenanthrene; dolabradiene

MetaCyc CPD-21265; ChEBI 141822

Formed in:
- Copalyl diphosphate => PPi + (4aS,4bR,7S,8aR,10aS)-7-ethenyl-4b,7,10a-trimethyl-1-methylidene-decahydrophenanthrene (rxn48308, EC 4.2.3.fr)
Consumed in:
- O2 + Reduced flavin + (4aS,4bR,7S,8aR,10aS)-7-ethenyl-4b,7,10a-trimethyl-1-methylidene-decahydrophenanthrene <=> H2O + H+ + Flavin + 15,16-epoxydolabrene (rxn46050)
- O2 + (4aS,4bR,7S,8aR,10aS)-7-ethenyl-4b,7,10a-trimethyl-1-methylidene-decahydrophenanthrene + reduced [NADPH--hemoprotein reductase] <=> H2O + H+ + 15,16-epoxydolabrene + oxidized [NADPH--hemoprotein reductase] (rxn54301)